TRNA-queuosine biosynthesis in Shewanella baltica (strain OS195)

Class: tRNA modification

Member: S-adenosylmethionine:tRNA ribosyltransferase-isomerase, gene queA (Sbal195_2883), UniProt A9KUN1, EC 2.4.99.17
  7-aminomethyl-7-carbaguanosine(34) in tRNA + S-adenosyl-L-methionine = epoxyqueuosine(34) in tRNA + adenine + L-methionine + 2 H(+) [RHEA:32155]
  Location: Cytoplasm
  Evidence for the pathway: by sequence model
Member: Queuine tRNA-ribosyltransferase, gene tgt (Sbal195_2882), UniProt A9KUN0, EC 2.4.2.29
  7-aminomethyl-7-carbaguanine + guanosine(34) in tRNA = 7-aminomethyl-7-carbaguanosine(34) in tRNA + guanine [RHEA:24104]
  Cofactors: Zn(2+)
  Function: Catalyzes the base-exchange of a guanine (G) residue with the queuine precursor 7-aminomethyl-7-deazaguanine (PreQ1) at position 34 (anticodon wobble position) in tRNAs with GU(N) anticodons (tRNA-Asp, -Asn, -His and -Tyr). Catalysis occurs through a double-displacement mechanism. The nucleophile active site attacks the C1' of nucleotide 34 to detach the guanine base from the RNA, forming a covalent enzyme-RNA intermediate. The proton acceptor active site deprotonates the incoming PreQ1, allowing a nucleophilic attack on the C1' of the ribose to form the product. After dissociation, two additional enzymatic reactions on the tRNA convert PreQ1 to queuine (Q), resulting in the hypermodified nucleoside queuosine (7-(((4,5-cis-dihydroxy-2-cyclopenten-1-yl)amino)methyl)-7-deazaguanosine).
  Evidence for the pathway: by sequence model
